AMP biosynthesis via de novo pathway in Kluyveromyces lactis (strain ATCC 8585 / CBS 2359 / DSM 70799 / NBRC 1267 / NRRL Y-1140 / WM37) (Yeast) (Candida sphaerica)

Class: Purine metabolism

Sub-pathway: AMP from IMP
Step 1 of 2: Adenylosuccinate synthetase, gene KLLA0D19426g, UniProt Q6CQ65, EC 6.3.4.4
  IMP + L-aspartate + GTP = N(6)-(1,2-dicarboxyethyl)-AMP + GDP + phosphate + 2 H(+) [RHEA:15753]
  Cofactors: Mg(2+)
  Location: Cytoplasm
  Function: Plays an important role in the de novo pathway and in the salvage pathway of purine nucleotide biosynthesis. Catalyzes the first committed step in the biosynthesis of AMP from IMP (By similarity).
  Evidence for the pathway: by sequence model
